Purine and Pyrimidine Biosynthesis in Escherichia coli O157:H7 str. EC4115
Subsystem of iECH74115_1262, a genome-scale metabolic model of Escherichia coli O157:H7 str. EC4115. It holds 26 reactions and 22 genes.

1. Phosphoribosylaminoimidazole carboxylase (mutase rxn) (AIRC3), EC 5.4.99.18
   5-amino-1-(5-phospho-D-ribosyl)imidazole-4-carboxylate <-> 5-phosphoribosyl-5-carboxyaminoimidazole  (cytosol)
   Genes: purE [ECH74115_0624]

2. Aspartate carbamoyltransferase (ASPCT), EC 2.1.3.2
   L-Aspartate + Carbamoyl phosphate -> N-Carbamoyl-L-aspartate + H+ + Phosphate  (cytosol)
   Genes: (pyrI [ECH74115_5766] and pyrB [ECH74115_5767]) or pyrB [ECH74115_5767]

3. Dihydroorotase (DHORTS), EC 3.5.2.3
   (S)-Dihydroorotate + H2O <-> N-Carbamoyl-L-aspartate + H+  (cytosol)
   Genes: pyrC [ECH74115_1441]

4. Dihydoorotic acid dehydrogenase (quinone8) (DHORD2)
   (S)-Dihydroorotate + Ubiquinone-8 -> Orotate + Ubiquinol-8  (cytosol)
   Genes: pyrD [ECH74115_1109]

5. Orotate phosphoribosyltransferase (ORPT), EC 2.4.2.10
   Orotidine 5'-phosphate + Diphosphate <-> Orotate + 5-Phospho-alpha-D-ribose 1-diphosphate  (cytosol)
   Genes: pyrE [ECH74115_5012]

6. Glutamine phosphoribosyldiphosphate amidotransferase (GLUPRT), EC 2.4.2.14
   L-Glutamine + H2O + 5-Phospho-alpha-D-ribose 1-diphosphate -> L-Glutamate + Diphosphate + 5-Phospho-beta-D-ribosylamine  (cytosol)
   Genes: purF [ECH74115_3452]

7. Phosphoribosylglycinamide synthase (PRAGSr), EC 6.3.4.13
   ATP + Glycine + 5-Phospho-beta-D-ribosylamine <-> ADP + N1-(5-Phospho-D-ribosyl)glycinamide + H+ + Phosphate  (cytosol)
   Genes: purD [ECH74115_5474]

8. Phosphoribosylglycinamide formyltransferase (GARFT), EC 2.1.2.2
   10-Formyltetrahydrofolate + N1-(5-Phospho-D-ribosyl)glycinamide <-> N2-Formyl-N1-(5-phospho-D-ribosyl)glycinamide + H+ + 5,6,7,8-Tetrahydrofolate  (cytosol)
   Genes: purN [ECH74115_3723]

9. Phosphoribosylformylglycinamidine synthase (PRFGS), EC 6.3.5.3
   ATP + N2-Formyl-N1-(5-phospho-D-ribosyl)glycinamide + L-Glutamine + H2O -> ADP + 2-(Formamido)-N1-(5-phospho-D-ribosyl)acetamidine + L-Glutamate + H+ + Phosphate  (cytosol)
   Genes: purL [ECH74115_3792]

10. Phosphoribosylaminoimidazole synthase (PRAIS), EC 6.3.3.1
   ATP + 2-(Formamido)-N1-(5-phospho-D-ribosyl)acetamidine -> ADP + 5-amino-1-(5-phospho-D-ribosyl)imidazole + 2 H+ + Phosphate  (cytosol)
   Genes: purM [ECH74115_3722]

11. Phosphoribosylaminoimidazole carboxylase (AIRC2), EC 6.3.4.18
   5-amino-1-(5-phospho-D-ribosyl)imidazole + ATP + Bicarbonate -> 5-phosphoribosyl-5-carboxyaminoimidazole + ADP + H+ + Phosphate  (cytosol)
   Genes: purK [ECH74115_0623]

12. Phosphoribosylaminoimidazolecarboxamide formyltransferase (AICART), EC 2.1.2.3
   10-Formyltetrahydrofolate + 5-Amino-1-(5-Phospho-D-ribosyl)imidazole-4-carboxamide <-> 5-Formamido-1-(5-phospho-D-ribosyl)imidazole-4-carboxamide + 5,6,7,8-Tetrahydrofolate  (cytosol)
   Genes: purH [ECH74115_5476]

13. IMP cyclohydrolase (IMPC), EC 2.1.2.3, 3.5.4.10
   H2O + IMP <-> 5-Formamido-1-(5-phospho-D-ribosyl)imidazole-4-carboxamide  (cytosol)
   Genes: purH [ECH74115_5476]

14. GAR transformylase-T (GART), EC 2.1.2.-
   ATP + Formate + N1-(5-Phospho-D-ribosyl)glycinamide -> ADP + N2-Formyl-N1-(5-phospho-D-ribosyl)glycinamide + H+ + Phosphate  (cytosol)
   Genes: purT [ECH74115_2584]

15. Dihydroorotic acid (menaquinone-8) (DHORD5)
   (S)-Dihydroorotate + Menaquinone 8 -> Menaquinol 8 + Orotate  (cytosol)
   Genes: pyrD [ECH74115_1109]

16. CTP synthase (glutamine) (CTPS2), EC 6.3.4.2
   ATP + L-Glutamine + H2O + UTP -> ADP + CTP + L-Glutamate + 2 H+ + Phosphate  (cytosol)
   Genes: pyrG [ECH74115_4040]

17. Orotidine-5'-phosphate decarboxylase (OMPDC), EC 4.1.1.23
   H+ + Orotidine 5'-phosphate -> CO2 + UMP  (cytosol)
   Genes: pyrF [ECH74115_1916]

18. Phosphoribosylaminoimidazolesuccinocarboxamide synthase (PRASCSi_copy1), EC 6.3.2.6
   5-amino-1-(5-phospho-D-ribosyl)imidazole-4-carboxylate + L-Aspartate + ATP -> (S)-2-[5-Amino-1-(5-phospho-D-ribosyl)imidazole-4-carboxamido]succinate + ADP + H+ + Phosphate  (cytosol)
   Genes: purC [ECH74115_3698]

19. Adenylosuccinate lyase (ADSL2r), EC 4.3.2.2
   (S)-2-[5-Amino-1-(5-phospho-D-ribosyl)imidazole-4-carboxamido]succinate <-> 5-Amino-1-(5-Phospho-D-ribosyl)imidazole-4-carboxamide + Fumarate  (cytosol)
   Genes: purB [ECH74115_1592]

20. Adenylsuccinate lyase (ADSL1r), EC 4.3.2.2
   N6-(1,2-Dicarboxyethyl)-AMP <-> AMP + Fumarate  (cytosol)
   Genes: purB [ECH74115_1592]

21. Fumarate dependent DHORD (DHORDfum), EC 1.3.98.1
   (S)-Dihydroorotate + Fumarate -> Orotate + Succinate  (cytosol)

22. Phosphoribosylaminoimidazolesuccinocarboxamide synthase (PRASCSi_copy2), EC 6.3.2.6
   5-amino-1-(5-phospho-D-ribosyl)imidazole-4-carboxylate + L-Aspartate + ATP <-> (S)-2-[5-Amino-1-(5-phospho-D-ribosyl)imidazole-4-carboxamido]succinate + ADP + H+ + Phosphate  (cytosol)
   Genes: purC [ECH74115_3698]

23. Adenylosuccinate synthase (ADSS), EC 6.3.4.4
   L-Aspartate + GTP + IMP -> N6-(1,2-Dicarboxyethyl)-AMP + GDP + 2 H+ + Phosphate  (cytosol)
   Genes: purA [ECH74115_5693]

24. GMP reductase (GMPR), EC 1.7.1.7
   GMP + 2 H+ + NADPH -> IMP + NADP+ + Ammonium  (cytosol)
   Genes: guaC [ECH74115_0111]

25. IMP dehydrogenase (IMPD), EC 1.1.1.205
   H2O + IMP + NAD+ -> H+ + NADH + Xanthosine 5'-phosphate  (cytosol)
   Genes: guaB [ECH74115_3732]

26. GMP synthase (GMPS2), EC 6.3.5.2
   ATP + L-Glutamine + H2O + Xanthosine 5'-phosphate -> AMP + L-Glutamate + GMP + 2 H+ + Diphosphate  (cytosol)
   Genes: guaA [ECH74115_3731]